Pathway figure: Increased IL-17 induced by rituximab or irradiation promotes the growth of DLBCL cells
Paper: Rituximab or irradiation promotes IL-17 secretion and thereby induces resistance to rituximab or irradiation. Weijie Zhong, et al. Cell Mol Immunol. 2017 Dec;14(12):1020-1022. PMC5719141, F1
Candidate Homo sapiens genes, from OCR of the figure and alias matching: MS4A1, KRT20, TP53, TP63, TP73, MAPK1, MAPK3, MAPK11, MAPK12, MAPK13, MAPK14, MAPK8, MAPK9, MAPK10, MAP3K8, IL6, IL17RA, IL17A

Caption: Increased IL-17 induced by rituximab or irradiation promotes the growth of DLBCL cells. Anti-CD20 monoclonal antibody (rituximab) or irradiation promotes DLBCL cells to secrete IL-6, thereby inducing the secretion of IL-17 by Foxp3+Treg cells. This group of cells is named IL-17+Foxp3+Treg cells, which is an intermediate cells group between Th17 and Treg cells. The mechanisms of IL-17 promoting the growth of DLBCL cells are as follows: (1) IL-17 promotes the formation of tumor angiogenesis. (2) IL-17 promotes the expression of tumor apoptotic suppressor p53. These two mechanisms are confirmed. (3) IL-17 may trigger the pathway of TPL2/MAPK by binding to IL-17R. DLBCL, diffuse large B-cell lymphoma; Foxp3, forkhead box P3; IL-17, interleukin-17; IL-6, interleukin-6; MAPK, mitogen-activated protein kinase; Th17, T helper 17; TPL2, tumor progression locus 2; Treg, regulatory T.
